Possible Homo sapiens genes, matched automatically to the figure's text: PAEP, PREP, PTPN22, AZU1, HDLBP, SLBP, STAM2, HEBP1, ATP8A2, H6PD, DECR1

Caption: A diagram of mechanisms of glucose metabolism within the cumulus–oocyte complex. The carbohydrate metabolism in oocytes and cumulus cells is distinct yet closely related. Cumulus cells collect glucose from follicular fluid and convert it into pyruvate through glycolysis. Glucose in cumulus cells can also be metabolized via the pentose phosphate pathway (PPP) and hexosamine biosynthesis pathway (HBP). The products of the HBP are converted into hyaluronic acid, which aids cumulus cells in synthesizing the extracellular matrix, facilitating cumulus expansion. Oocytes primarily utilize pyruvate provided by cumulus cells for the tricarboxylic acid (TCA) cycle and oxidative phosphorylation to generate energy. In addition, oocytes regulate glycolysis within cumulus cells through paracrine signaling factors. A small portion of glucose can be metabolized via the PPP pathway, producing nicotinamide adenine dinucleotide phosphate (NADPH), which helps clear reactive oxygen species generated during oxidative phosphorylation, thus assisting in meiosis and nuclear maturation of oocytes. COC, cumulus–oocyte complex; HBP, hexosamine biosynthetic pathway; PPP, pentose phosphate pathway; TCA, tricarboxylic acid cycle; ATP, adenosine triphosphate; G-6-P, glucose-6-phosphate; F-6-P, fructose-6-phosphate; R-5-P, ribose-5-phosphate; GlcN-6-P, glucosamine-6-phosphate; GlcNAc-1-P, N-acetylglucosamine 1-phosphate; UDP-GlcNAc, uridine diphosphate N-acetylglucosamine; PEP, phosphoenolpyruvate; G6PDH, glucose-6-phosphate dehydrogenase; NADP+, nicotinamide adenine dinucleotide phosphate (oxidized form); NADPH, nicotinamide adenine dinucleotide phosphate (reduced form)
Paper: Key glycometabolism during oocyte maturation and early embryonic development. Yichuan Zhang, et al. Reproduction. 2025 Feb 04;169(3). PMC11840835, F1
Pathway figure: Diagram of mechanisms of glucose metabolism within the cumulus–oocyte complex
